Glycan: (Gal)2 (GlcNAc)8 (Man)3
KEGG glycan G02707

Properties
* Mass: 2454.3
* Composition: (Gal)2 (GlcNAc)8 (Man)3

Cross-references
* CCSD
* GlyTouCan: G13484HA
* JCGGDB: JCGG-STR009681
